POLD3: innate immunity interactions
Curated in InnateDB. Organism: Homo sapiens.

APP interacts with POLD3 (physical association). protein array, PMID 21832049